Organism: Homo sapiens
Source: CORUM
Cell line: S. cerevisiae strains expressing human proteins via plasmid shuffling
Purification: far western blotting
Reference: PMID 23186364

Subunits (2):
- GFER (growth factor, augmenter of liver regeneration): FAD-linked sulfhydryl oxidase ALR
- CHCHD4 (coiled-coil-helix-coiled-coil-helix domain containing 4): Mitochondrial intermembrane space import and assembly protein 40

Complex: MIA complex (CHCHD4, GFER), mitochondrial
The conserved MIA pathway is responsible for the import and oxidative folding of proteins destined for the intermembrane space of mitochondria. The yeast model for MIA consists of two critical components, the disulfide bond carrier Mia40 and sulfhydryl oxidase Erv1/ALR. Human MIA40 (hMIA40) and ALR (hALR) substituted for their yeast counterparts in the essential function for the oxidative biogenesis of mitochondrial intermembrane space proteins. hMIA40 and hALR were found to interact.
Synonyms: ALR-MIA40 complex
Functions: mitochondrion; mitochondrial intermembrane space; protein folding; protein targeting to mitochondrion; mitochondrial transport; protein import into mitochondrial intermembrane space
